Target: TXNDC9
Organism: Homo sapiens
Identifier: O14530
Protein name: Thioredoxin domain-containing protein 9

Regulation collected from pathway and interaction resources:
1. AR (Androgen receptor) regulates transcription of TXNDC9 [HTRIdb; PMID 20610535]
2. Binding partners, no direction known: CEP126 [HPRD, SPIKE; PMID 16169070]; CHD3 [HPRD, SPIKE; PMID 16169070]; ELP1 [HPRD, InnateDB, SPIKE; PMID 16169070]; EXOSC8 [HuRI, IntAct; PMID 25416956, 32296183]; FEZ1 [HPRD, Lit-BM-17, SPIKE; PMID 16169070]; GIT1 [HPRD, SPIKE; PMID 16169070]; IMMT [HPRD, SPIKE; PMID 16169070, 16713569]; PTN [HPRD, SPIKE; PMID 16169070, 16713569]; SETDB1 [HPRD, SPIKE; PMID 16169070]

Intercellular roles and location: intracellular